brf1a (ZFIN:ZDB-GENE-030131-6334)
Organism: Danio rerio
Type: Gene Ontology causal activity model

Annotated activities:
- brf1a acts causally upstream of or within myeloid cell differentiation [mutant phenotype: PMID 25010335]
- brf1a acts causally upstream of or within neutrophil differentiation [mutant phenotype: PMID 25010335]